Terpenoid biosynthesis in Marchantia polymorpha (Common liverwort) (Marchantia aquatica)

Class: Secondary metabolite biosynthesis

Member: Alpha-gurjunene synthase, gene MTPSL4, UniProt A0A1L5YKS7, EC 4.2.3.184, 4.2.3.72
  (-)-alpha-gurjunene + diphosphate => (2E,6E)-farnesyl diphosphate [RHEA:29507] PMID:27650333
  (2E,6E)-farnesyl diphosphate + H2O => 5-hydroxy-alpha-gurjunene + diphosphate [RHEA:54380] PMID:27650333
  Cofactors: Mg(2+)
  Evidence for the pathway: curator inference
